Drug: Elagolix, estradiol and norethisterone
KEGG drug D12137
Also called: Oriahnn (TN)

## Properties
  Component: Elagolix sodium, Ethinyl estradiol, Norethindrone acetate

## Efficacy
  Anti-endometriosis

## Diseases
  Uterine leiomyoma

## Metabolism
  Enzyme: CYP3A; CYP2D6, CYP2C8, UGT

## Class
  Metabolizing enzyme substrate
  DG02918  CYP2C8 substrate
  DG01644  CYP2D6 substrate
  DG01633  CYP3A/CYP3A4 substrate
  DG02924  UGT substrate

## Classification
  Anatomical Therapeutic Chemical (ATC) classification > H SYSTEMIC HORMONAL PREPARATIONS, EXCL. SEX HORMONES AND INSULINS > H01 PITUITARY AND HYPOTHALAMIC HORMONES AND ANALOGUES > H01C HYPOTHALAMIC HORMONES > H01CC Anti-gonadotropin-releasing hormones > H01CC53 Elagolix, estradiol and norethisterone
  USP drug classification > Hormonal Agents, Stimulant/Replacement/Modifying (Sex Hormones/Modifiers) > Hormonal Agents, Stimulant/Replacement/Modifying (Sex Hormones/Modifiers), Other > Elagolix/ Estradiol/ Norethindrone
  Drug groups > Metabolizing enzyme substrate > DG02918  CYP2C8 substrate
  Drug groups > Metabolizing enzyme substrate > DG01644  CYP2D6 substrate
  Drug groups > Metabolizing enzyme substrate > DG01633  CYP3A/CYP3A4 substrate
  Drug groups > Metabolizing enzyme substrate > DG02924  UGT substrate
  Drug metabolizing enzymes and transporters [br08309.html] > Drug metabolizing enzymes

## Comment
  Elagolix is metabolized by CYP3A with some contribution from CYP2D6, CYP2C8 and uridine glucuronosyl transferases (UGTs).
  ATC code: H01CC53
  Product: D12137<US>

## Cross-references
  PubChem: 497620550
